EC 2.5.1.19: 3-phosphoshikimate 1-carboxyvinyltransferase (BRENDA) (part 3 of 9)
Reaction: phosphoenolpyruvate + 3-phosphoshikimate = phosphate + 5-O-(1-carboxyvinyl)-3-phosphoshikimate

Cofactors:
- no known cofactor; Triticum aestivum, Spinacia oleracea, Pisum sativum, Zea mays, Lactuca sativa [Mousdale 1987]

Metals and ions:
- no activation by Li+ and Mg2+; Staphylococcus aureus [Priestman 2005b]
- not activated by Ba2+, Ca2+, Mg2+, Ni2+ or Sr2+; Klebsiella pneumoniae [Steinrücken 1984a]
- Ca2+ (slightly activating); Staphylococcus aureus [Priestman 2005b]
- CaCl2 (stimulation at 20 mM, inhibition above 100 mM); Sorghum bicolor [Ream 1988]
- Cs+ (slightly activating); Staphylococcus aureus [Priestman 2005b]
- K+; Escherichia coli [Berti 2009]
- K+ (194.2% activity at 100 mM); Sinorhizobium fredii [Wang 2014]
- K+ (highly activating, best at 100 mM); Staphylococcus aureus [Priestman 2005b]
- K+ (strong activation of forward reaction, effectiveness of activation in descending order: NH4Cl, Rb+, K+); Streptococcus pneumoniae [Du 2000]
- Li+ (123.1% activity at 100 mM); Sinorhizobium fredii [Wang 2014]
- MgCl2 (stimulation at 20 mM, inhibition above 100 mM); Sorghum bicolor [Ream 1988]
- Na+ (156.6% activity at 100 mM); Sinorhizobium fredii [Wang 2014]
- Na+ (activates); Staphylococcus aureus [Priestman 2005b]
- NH4+ (235.8% activity at 100 mM); Sinorhizobium fredii [Wang 2014]
- NH4+ (highly activating); Staphylococcus aureus [Priestman 2005b]
- Rb+ (strong activation of forward reaction, effectiveness of activation in descending order: NH4Cl, Rb+, K+); Streptococcus pneumoniae [Du 2000]

Activators (+):
- Br- (stimulation at low concentrations, inhibition above 200 mM); Klebsiella pneumoniae [Steinrücken 1984a]
- Cl- (activation up to 100 mM, inhibition above); Klebsiella pneumoniae [Steinrücken 1984a]
- Cl- (at about 100 mM); Sorghum bicolor [Ream 1988]
- F- (stimulation); Klebsiella pneumoniae, Sorghum bicolor [Steinrücken 1984a, Ream 1988]
- I- (stimulation at low concentrations, inhibition above 100 mM); Klebsiella pneumoniae [Steinrücken 1984a]
- NH4Cl (maximal activation at 100 mM); Bacillus subtilis [Majumder 1995]
- NH4Cl (stimulation, inhibition above 300 mM); Klebsiella pneumoniae [Steinrücken 1984a]
- NH4Cl (strong activation of forward reaction, effectiveness of activation in descending order: NH4Cl, Rb+, K+); Streptococcus pneumoniae [Du 2000]
- NO3- (stimulation at low concentrations, inhibition above 15 mM); Klebsiella pneumoniae, Sorghum bicolor [Steinrücken 1984a, Ream 1988]
- SO42- (slight stimulation, inhibition above 50 mM); Sorghum bicolor [Ream 1988]

Inhibitors (-):
- insensitive to inhibition by glyphosate exhibiting Ki and IC50 values of 1.2 and 5.2 mM, respectively; not inhibited by EDTA; Sinorhizobium fredii [Wang 2014]
- insensitive to inhibition by glyphosate.; Escherichia coli [Priestman 2005c]
- resistant to glyphosate; Pseudomonas aeruginosa [Vaithanomsat 2007a]
- (3R,4S,5R)-4-hydroxy-5-[(2R)-1-hydroxy-1-oxo-2-phosphono-propan-2-yl]oxy-3-phosphonooxy-cyclohexene-1-carboxylic acid (RP-TI, (R)-phosphonate analogue of the (S)-tetrahedral reaction intermediate, competitive inhibitor of EPSPS forward reaction, 120-fold decrease in potency compared to glyphosate-sensitive class I EPSPS from Escherichia coli); Staphylococcus aureus [Funke 2007]
- (3R,4S,5R)-4-hydroxy-5-[(2R)-1-hydroxy-1-oxo-2-phosphono-propan-2-yl]oxy-3-phosphonooxy-cyclohexene-1-carboxylic acid (RP-TI, (R)-phosphonate analogue of the (S)-tetrahedral reaction intermediate, competitive inhibitor of EPSPS forward reaction, 460fold decrease in potency compared to glyphosate-sensitive class I EPSPS from Escherichia coli); Agrobacterium sp. [Funke 2007]
- (3R,4S,5R)-4-hydroxy-5-[(2R)-1-hydroxy-1-oxo-2-phosphono-propan-2-yl]oxy-3-phosphonooxy-cyclohexene-1-carboxylic acid (RP-TI, (R)-phosphonate analogue of the (S)-tetrahedral reaction intermediate, very potent competitive inhibitor of EPSPS forward reaction, binding induces substantial conformational change in enzymes backbone and active site (e.g., Glu341 and Arg124)); Escherichia coli [Funke 2007]
- (3R,4S,5R)-4-hydroxy-5-[(2S)-1-hydroxy-1-oxo-2-phosphono-propan-2-yl]oxy-3-phosphonooxy-cyclohexene-1-carboxylic acid (SP-TI, (S)-phosphonate analogue of the (S)-tetrahedral reaction intermediate, competitive inhibitor of EPSPS forward reaction); Staphylococcus aureus [Funke 2007]
- (3R,4S,5R)-4-hydroxy-5-[(2S)-1-hydroxy-1-oxo-2-phosphono-propan-2-yl]oxy-3-phosphonooxy-cyclohexene-1-carboxylic acid (SP-TI, (S)-phosphonate analogue of the (S)-tetrahedral reaction intermediate, moderate competitive inhibitor of EPSPS forward reaction); Escherichia coli [Funke 2007]
- (3R,4S,5R)-4-hydroxy-5-[(2S)-1-hydroxy-1-oxo-2-phosphono-propan-2-yl]oxy-3-phosphonooxy-cyclohexene-1-carboxylic acid (SP-TI, (S)-phosphonate analogue of the (S)-tetrahedral reaction intermediate, non-potent competitive inhibitor of EPSPS forward reaction); Agrobacterium sp. [Funke 2007]
- (3R,4S,5R)-5-((R)-1-carboxy-1-phosphono-ethoxy)-4-hydroxy-3-phosphonooxy-cyclohex-1-enecarboxylic acid (analogue of the tetrahedral reaction intermediate, competitive to both substrates, binding structure analysis, binding induces conformational changes to residues Arg124 and Glu341 within the active site, which results in structural alterations in the amino-terminal globular domain of the enzyme); Escherichia coli [Priestman 2005a]
- (3R,4S,5R)-5-((S)-1-carboxy-1-phosphono-ethoxy)-4-hydroxy-3-phosphonooxy-cyclohex-1-enecarboxylic acid (analogue of the tetrahedral reaction intermediate, competitive to both substrates, binding structure analysis, binding induces no conformational changes); Escherichia coli [Priestman 2005a]
- (3R,4S,5R)-5-[(2R)-1,1-difluoro-3-hydroxy-3-oxo-2-phosphonooxy-propan-2-yl]oxy-4-hydroxy-3-phosphonooxy-cyclohexene-1-carboxylic acid (2F-TI, (R)-difluoromethyl analogue of the (S)-tetrahedral reaction intermediate, competitive inhibitor of EPSPS forward reaction, 4-fold decrease in potency compared to glyphosate-sensitive class I EPSPS from Escherichia coli); Staphylococcus aureus [Funke 2007]
- (3R,4S,5R)-5-[(2R)-1,1-difluoro-3-hydroxy-3-oxo-2-phosphonooxy-propan-2-yl]oxy-4-hydroxy-3-phosphonooxy-cyclohexene-1-carboxylic acid (2F-TI, (R)-difluoromethyl analogue of the (S)-tetrahedral reaction intermediate, competitive inhibitor of EPSPS forward reaction, 8fold decrease in potency compared to glyphosate-sensitive class I EPSPS from Escherichia coli); Agrobacterium sp. [Funke 2007]
- (3R,4S,5R)-5-[(2R)-1,1-difluoro-3-hydroxy-3-oxo-2-phosphonooxy-propan-2-yl]oxy-4-hydroxy-3-phosphonooxy-cyclohexene-1-carboxylic acid (2F-TI, (R)-difluoromethyl analogue of the (S)-tetrahedral reaction intermediate, very potent competitive inhibitor of EPSPS forward reaction); Escherichia coli [Funke 2007]
- (Z)-3-fluorophosphoenolpyruvate (competitive vs. phosphoenolpyruvate at saturated shikimate 3-phosphate concentration and vice versa); Escherichia coli [Gruys 1992]
- 3-Bromopyruvate (0.1 mM, approx. 80% inactivation after 5 min, maximum rate-constant: 0.31/min, substrates or a combination of shikimate 3-phosphat and glyphosate protect from inactivation, bromopyruvate modifies residues C408 and L411); Escherichia coli [Huynh 1991]
- 3-Bromopyruvate (1 mM, 50% inactivation after 3.4 min); Klebsiella pneumoniae [Sost 1984]
- 3-Bromopyruvate (glyphosate protects); Klebsiella pneumoniae [Steinrücken 1984b]
- 5-Deoxy-shikimate 3-phosphate (competitive vs. shikimate 3-phosphate); Escherichia coli [Gruys 1992]
- 5-enolpyruvylshikimate 3-phosphate (product inhibition); Escherichia coli, Klebsiella pneumoniae [Duncan 1984, Steinrücken 1984a]
- Al3+ (10 mM, 37% inhibition); Klebsiella pneumoniae [Steinrücken 1984a]
- Al3+ (18.3% residual activity at 1 mM); Sinorhizobium fredii [Wang 2014]
- ammonium heptamolybdate (1.1 mM, 50% inhibition, no inhibition below 0.1 mM); Sorghum bicolor [Ream 1988]
- Br- (inhibition above 200 mM, stimulation below); Klebsiella pneumoniae [Steinrücken 1984a]
- Ca2+ (90.1% residual activity at 1 mM); Sinorhizobium fredii [Wang 2014]
- CaCl2 (above 100 mM); Sorghum bicolor [Ream 1988]
- Carboxyallenyl phosphate (strong); Escherichia coli [Gruys 1992]
- Cl- (inhibition above 400 mM, stimulation below); Klebsiella pneumoniae [Steinrücken 1984a]
- Co3+ (10 mM, 25% inhibition); Klebsiella pneumoniae [Steinrücken 1984a]
- Cu2+ (10 mM, 90-95% inhibition); Klebsiella pneumoniae [Steinrücken 1984a]
- Cu2+ (5 mM, complete inhibition); Sorghum bicolor [Ream 1988]
- Cu2+ (57.6% residual activity at 1 mM); Sinorhizobium fredii [Wang 2014]
- diethyldicarbonate (inactivation with a second-order rate constant of 220/M/min, subtstrates protect from inactivation, enzyme activity is recovered by treatment with hydroxylamine); Escherichia coli [Huynh 1987]
- Fe2+ (10 mM, complete inhibition); Klebsiella pneumoniae [Steinrücken 1984a]
- Fe2+ (25.2% residual activity at 1 mM); Sinorhizobium fredii [Wang 2014]
- Fe2+ (5 mM, 42% inhibition); Sorghum bicolor [Ream 1988]
- Fe3+ (10 mM, 60% inhibition); Klebsiella pneumoniae [Steinrücken 1984a]
- Fe3+ (5 mM, 68% inhibition); Sorghum bicolor [Ream 1988]
- glyphosate; Escherichia coli, Oryza sativa, Agrobacterium sp., Staphylococcus aureus, Brucella anthropi, Halothermothrix orenii, Pseudomonas fluorescens, Rahnella aquatilis, Bacillus cereus, Alcanivorax sp., Alkaliphilus metalliredigens, Isoptericola variabilis, Arthrospira sp., Calothrix sp., Chroococcidiopsis thermalis, Coleofasciculus chthonoplastes, Cylindrospermum licheniforme, Cylindrospermum majus PCC 7604, Desmonostoc muscorum, Fischerella muscicola, Fischerella thermalis, Gloeobacter violaceus, Gloeothece sp., Leptolyngbya boryana, Limnospira fusiformis, Lyngbya sp., Microcystis aeruginosa, Nostoc punctiforme, Nostoc sp., Oscillatoria sp., Rivularia sp. PCC 7116, Scytonema hofmannii, Stanieria sp. PCC 7301, Synechococcus elongatus, Synechococcus sp., Synechocystis sp., Tolypothrix sp., Malus domestica, Janibacter sp., Acremonium sp., Strobilanthes cusia, Thermotoga maritima, Zea mays, uncultured soil bacterium [Priestman 2005a, Zhou 2006, Funke 2007, Healy-Fried 2007, Funke 2009, Tian 2011, Tian 2012a, Zhou 2012, Peng 2012, Tian 2012b, Zhang 2014, Xing 2014, Yi 2015, Forlani 2015, Tian 2013, Yi 2016, Liu 2018a, Yu 2019, Wang 2019, Matthews 2017, Nasr Ramzi 2020, Yi 2018, Yang 2017b]
- glyphosate (3-phosphoshikimate binding is prerequisite for glyphosate binding); Bacteria [Marques 2007]
- glyphosate (Kd: 350 micromolar (pH 6.9, 25°C), binding induces conformational change that leads to increase in alpha helix (40% to 57%) and decrease in beta-sheet (30% to 23%) content (revealed by circular dichroism spectroscopy) and prevents access of solvent to core molecule (revealed by hydrogen/deuterium exchange, peptic digestion and LC-ESI-MS)); Mycobacterium tuberculosis [Marques 2008]
- glyphosate (N-(phosphonomethyl)glycine, broad-spectrum herbicide); Escherichia coli [Haghani 2008]
- glyphosate (N-phosphonomethylglycine); Pseudomonas fluorescens [Dun 2007]
- glyphosate (at 300 mM: no growth of Escherichia coli transformed with either EPSPS wild-type or mutant N130S); Pseudomonas stutzeri [Liang 2008]
- glyphosate (competitive inhibition of the wild-type enzyme, mutant T42M is less sensitive); Escherichia coli, Salmonella enterica subsp. enterica serovar Typhimurium [He 2003]
- glyphosate (competitor with phosphoenolpyruvate binding site, AroA(1398) transformation allows Escherichia coli DH5alpha and XL1 Blue colonies to grow on up to 200 mM glyphosate (non-transformed bacteria stop growing on 5 mM inhibitor), AroA(1398) integrated maize transgenic plant lines showed 54% survival upon glyphosate treatment compared to none of control plants); Bacteria [Vande Berg 2008]
- glyphosate (inhibits forward reaction only slightly at 0.2 mM but substantially at 20 mM); Pseudomonas aeruginosa [Vaithanomsat 2007b]
- glyphosate (plants do not survive glyphosate spray treatment (1.78 l/ha of a 480 g AE/L formulation) in the field); plant [Vande Berg 2008]
- glyphosate (slight inhibition, insensitivity is independent from cations, mechanism); Staphylococcus aureus [Priestman 2005b]
- I- (inhibition above 100 mM, stimulation below); Klebsiella pneumoniae [Steinrücken 1984a]
- La3+ (10 mM, complete inhibition); Klebsiella pneumoniae [Steinrücken 1984a]
- MgCl2 (above 100 mM); Sorghum bicolor [Ream 1988]
- Mn2+ (10 mM, 16% inhibition); Klebsiella pneumoniae [Steinrücken 1984a]
- Mn2+ (5 mM, 42% inhibition); Sorghum bicolor [Ream 1988]
- Mn2+ (84% residual activity at 1 mM); Sinorhizobium fredii [Wang 2014]
- molybdate (10 mM, complete inhibition); Klebsiella pneumoniae [Steinrücken 1984a]
- N-ethylmaleimide (1 mM, 50% inactivation after approx. 3 min); Klebsiella pneumoniae [Sost 1984]
- N-ethylmaleimide (glyphosate protects); Klebsiella pneumoniae [Steinrücken 1984b]
- N-phosphonomethylglycine; Klebsiella pneumoniae, Neurospora crassa, Pisum sativum, Salmonella enterica subsp. enterica serovar Typhimurium, Escherichia coli, Lactuca sativa, Spinacia oleracea, Triticum aestivum, Zea mays, Sorghum bicolor, Streptococcus pneumoniae [Lewendon 1987, Duncan 1984, Gruys 1992, Huynh 1992, Huynh 1991, Mousdale 1984, Mousdale 1987, Ream 1988, Shuttleworth 1996, Du 2000, He 2001, Eschenburg 2002, Baerson 2002]
- N-phosphonomethylglycine (0.006 mM, 50% inhibition of glyphosate-sensitve strain, 0.03 mM, 50% inhibition of glyphosate-resistant strain); Eleusine indica [Baerson 2002]
- N-phosphonomethylglycine (0.006-0.008 mM, 50% inhibition, 1 mM, complete inhibition); Zea mays [Forlani 1994]
- N-phosphonomethylglycine (0.01 mM, 50% inhibition); Escherichia coli [Huynh 1987]
- N-phosphonomethylglycine (0.0183 mM, 50% inhibition, 0.5 mM 96% inhibition, competitive vs. phosphoenolpyruvate, uncompetitive vs. shikimate 3-phosphate at pH 7.0, mechanism; pH-dependent); Nicotiana sylvestris [Rubin 1984]
- N-phosphonomethylglycine (0.25 mM, 50% inhibition of NH4Cl activated enzyme, 75 mM, 50% inhibition of nonactivated enzyme); Bacillus subtilis [Majumder 1995]
- N-phosphonomethylglycine (3 mM, 50% inhibition, 25 mM, 90% inhibition; trivial name glyphosate, non-selective herbicide "Round up", free acid or monoisopropylamine salt); Trichormus variabilis [Powell 1992]
- N-phosphonomethylglycine (competitive vs. phosphoenolpyruvate, noncompetitive vs. shikimate 3-phosphate, 5-enolpyruvylshikimate 3-phosphate and phosphate, not inhibited by non-herbicidal analogues of glyphosate, e.g. aminomethylphosphonic acid, glyphosine, i.e. bis-N-(phosphonomethyl)glycine, or iminodiacetic acid; pH-dependent); Klebsiella pneumoniae [Steinrücken 1984b]
- N-phosphonomethylglycine (inhibition of enolpyruvate transfer, competitive vs. phosphoenolpyruvate); Escherichia coli [Lewendon 1987]
- N-phosphonomethylglycine (mechanism of inhibition in atomic detail); Escherichia coli [Schonbrunn 2001]
- N-phosphonomethylglycine (noncompetitive vs. phosphate, competitive vs. phosphoenolpyruvate, uncompetitive vs. shikimate 3-phosphate); Pisum sativum [Mousdale 1987]
- N-phosphonomethylglycine (wild-type enzyme); Klebsiella pneumoniae [Sost 1984]
- NH4Cl (inhibition above 300 mM, stimulation below); Klebsiella pneumoniae [Steinrücken 1984a]
- NO3- (inhibition above 150 mM, stimulation below); Klebsiella pneumoniae [Steinrücken 1984a]
- Pb2+ (10 mM, 90-95% inhibition); Klebsiella pneumoniae [Steinrücken 1984a]
- Pb2+ (5 mM, 97% inhibition); Sorghum bicolor [Ream 1988]
- Phenylglyoxal (2 mM, 50% inactivation after 32 min); Klebsiella pneumoniae [Sost 1984]
- Phenylglyoxal (glyphosate protects); Klebsiella pneumoniae [Steinrücken 1984b]
- phosphoenolpyruvate; Klebsiella pneumoniae [Steinrücken 1984a]
- phosphoenolpyruvate (substrate inhibition); Escherichia coli [Gruys 1992]
- pyruvate (20 mM, 85% inactivation after 1 h in the presence of cyanoborhydride, no inactivation in the absence of cyanoborhydride, preincubation with 5-enolpyruvylshikimate or a combination of shikimate 3-phosphate and glyphosate prevents from inactivation); Escherichia coli [Huynh 1992]
- Reaction intermediate analogue; Petunia x hybrida [Alberg 1989]
- shikimate 3-phosphate (product inhibition); Klebsiella pneumoniae [Steinrücken 1984a]
- shikimate 3-phosphate-5-carboxymethyl-(2R)-phosphonate (competitive vs. 5-enolpyruvylshikimate-3-phosphate and phosphate); Petunia x hybrida [Alberg 1989]
- shikimate 3-phosphate-5-carboxymethyl-(2S)-phosphonate (competitive vs. 5-enolpyruvylshikimate-3-phosphate and phosphate); Petunia x hybrida [Alberg 1989]
- SO42- (inhibition above 50 mM, slight stimulation below); Sorghum bicolor [Ream 1988]
- Zn2+ (10 mM, 90-95% inhibition); Klebsiella pneumoniae [Steinrücken 1984a]
- Zn2+ (15.9% residual activity at 1 mM); Sinorhizobium fredii [Wang 2014]
- Zn2+ (5 mM, complete inhibition); Sorghum bicolor [Ream 1988]

Ki:
- 0.0000039 mM for (3R,4S,5R)-4-hydroxy-5-[(2R)-1-hydroxy-1-oxo-2-phosphono-propan-2-yl]oxy-3-phosphonooxy-cyclohexene-1-carboxylic acid (+/-0.6 nM); Escherichia coli [Funke 2007]
- 0.0000078 mM for (3R,4S,5R)-5-[(2R)-1,1-difluoro-3-hydroxy-3-oxo-2-phosphonooxy-propan-2-yl]oxy-4-hydroxy-3-phosphonooxy-cyclohexene-1-carboxylic acid (+/-0.5 nM); Escherichia coli [Funke 2007]
- 0.000015 mM for shikimate 3-phosphate-5-carboxymethyl-(2R)-phosphonate (vs. 5-enolpyruvylshikimate-3-phosphate); Petunia x hybrida [Alberg 1989]
- 0.000016 mM for (3R,4S,5R)-5-((R)-1-carboxy-1-phosphono-ethoxy)-4-hydroxy-3-phosphonooxy-cyclohex-1-enecarboxylic acid (versus 3-phosphoshikimate); Escherichia coli [Priestman 2005a]
- 0.00003 mM for (3R,4S,5R)-5-[(2R)-1,1-difluoro-3-hydroxy-3-oxo-2-phosphonooxy-propan-2-yl]oxy-4-hydroxy-3-phosphonooxy-cyclohexene-1-carboxylic acid (+/-6 nM); Staphylococcus aureus [Funke 2007]
- 0.000046 mM for glyphosate (at pH 7.0 and 30°C); Strobilanthes cusia [Yu 2019]
- 0.000048 mM for glyphosate (wild type enzyme, at 28°C, pH not specified in the publication); Malus domestica [Tian 2013]
- 0.000063 mM for (3R,4S,5R)-5-[(2R)-1,1-difluoro-3-hydroxy-3-oxo-2-phosphonooxy-propan-2-yl]oxy-4-hydroxy-3-phosphonooxy-cyclohexene-1-carboxylic acid (+/-15 nM); Agrobacterium sp. [Funke 2007]
- 0.00008 mM for N-phosphonomethylglycine; Pisum sativum [Mousdale 1984]
- 0.00009 mM for shikimate 3-phosphate-5-carboxymethyl-(2R)-phosphonate (vs. phosphate); Petunia x hybrida [Alberg 1989]
- 0.00012-0.00013 mM for N-phosphonomethylglycine (isoenzymes I and II, vs. phosphoenolpyruvate); Zea mays [Forlani 1994]
- 0.00016 mM for N-phosphonomethylglycine (vs. phosphoenolpyruvate); Sorghum bicolor [Ream 1988]
- 0.0002 mM for glyphosate; plant [Vande Berg 2008]
- 0.0003 mM for glyphosate (wild-type); Escherichia coli [Funke 2009]
- 0.0003 mM for N-phosphonomethylglycine (in the presence of 100 mM NH4Cl); Streptococcus pneumoniae [Du 2000]
- 0.0004 mM for glyphosate (+/-0.00006 mM); Escherichia coli [Healy-Fried 2007]
- 0.00045 mM for (3R,4S,5R)-4-hydroxy-5-[(2R)-1-hydroxy-1-oxo-2-phosphono-propan-2-yl]oxy-3-phosphonooxy-cyclohexene-1-carboxylic acid (+/-70 nM); Staphylococcus aureus [Funke 2007]
- 0.00048 mM for glyphosate (mutant enzyme A187T, at 28°C, pH not specified in the publication); Malus domestica [Tian 2013]
- 0.0005 mM for glyphosate (pH 7.0, 30°C, wild-type StaroA); Salmonella enterica subsp. enterica serovar Typhimurium [He 2003]
- 0.00075 mM for (3R,4S,5R)-5-((S)-1-carboxy-1-phosphono-ethoxy)-4-hydroxy-3-phosphonooxy-cyclohex-1-enecarboxylic acid (versus 3-phosphoshikimate); Escherichia coli [Priestman 2005a]
- 0.00076 mM for (3R,4S,5R)-4-hydroxy-5-[(2S)-1-hydroxy-1-oxo-2-phosphono-propan-2-yl]oxy-3-phosphonooxy-cyclohexene-1-carboxylic acid (+/-200 nM); Escherichia coli [Funke 2007]
- 0.00076 mM for N-phosphonomethylglycine (glyphosate-resistant strain); Eleusine indica [Baerson 2002]
- 0.0008 mM for N-phosphonomethylglycine (H385N mutant enzyme); Escherichia coli [Shuttleworth 1996]
- 0.0009 mM for N-phosphonomethylglycine (vs. shikimate 3-phosphate, recombinant enzyme); Escherichia coli [Duncan 1984]
- 0.001 mM for N-phosphonomethylglycine (P106S mutant enzyme); Eleusine indica [Baerson 2002]
- 0.001 mM for N-phosphonomethylglycine (vs. phosphoenolpyruvate); Klebsiella pneumoniae [Steinrücken 1984b]
- 0.001 mM for N-phosphonomethylglycine (vs. shikimate 3-phosphate, native enzyme); Escherichia coli [Duncan 1984]
- 0.0011 mM for shikimate 3-phosphate-5-carboxymethyl-(2S)-phosphonate (vs. 5-enolpyruvylshikimate-3-phosphate); Petunia x hybrida [Alberg 1989]
- 0.0012 mM for N-phosphonomethylglycine (wild-type enzyme); Escherichia coli [Shuttleworth 1996]
- 0.00125 mM for N-phosphonomethylglycine (vs. phosphoenolpyruvate); Nicotiana sylvestris [Rubin 1984]
- 0.0013 mM for 5-enolpyruvylshikimate 3-phosphate; Klebsiella pneumoniae [Steinrücken 1984a]
- 0.0015 mM for glyphosate (pH 7.0, 30°C, wild-type EcaroA); Escherichia coli [He 2003]
- 0.0018 mM for (3R,4S,5R)-4-hydroxy-5-[(2R)-1-hydroxy-1-oxo-2-phosphono-propan-2-yl]oxy-3-phosphonooxy-cyclohexene-1-carboxylic acid (+/-0.0006 mM); Agrobacterium sp. [Funke 2007]
- 0.0021 mM for shikimate 3-phosphate-5-carboxymethyl-(2S)-phosphonate (vs. phosphate); Petunia x hybrida [Alberg 1989]
- 0.0029 mM for (Z)-3-fluorophosphoenolpyruvate (vs. shikimate 3-phosphate); Escherichia coli [Gruys 1992]
- 0.003 mM for glyphosate (mutant P101S); Escherichia coli [Funke 2009]
- 0.005 mM for N-phosphonomethylglycine (in the presence of 1 mM NH4Cl and 100 mM K+); Streptococcus pneumoniae [Du 2000]
- 0.0055 mM for glyphosate (+/-0.0003 mM, mutant P101S); Escherichia coli [Healy-Fried 2007]
- 0.0064 mM for (Z)-3-fluorophosphoenolpyruvate (vs. phosphoenolpyruvate); Escherichia coli [Gruys 1992]
- 0.008 mM for N-phosphonomethylglycine (vs. 5-enolpyruvylshikimate 3-phosphate); Klebsiella pneumoniae [Steinrücken 1984b]
- 0.0082 mM for glyphosate (at pH 7.0 and 30°C); Acremonium sp. [Liu 2018a]
- 0.0092 mM for glyphosate (mutant enzyme T101A, at 28°C, pH not specified in the publication); Malus domestica [Tian 2013]
- 0.0094 mM for N-phosphonomethylglycine (isoenzyme I, vs. shikimate 3-phosphate); Zea mays [Forlani 1994]
- 0.01 mM for N-phosphonomethylglycine; Escherichia coli [Eschenburg 2002]
- 0.011 mM for (3R,4S,5R)-4-hydroxy-5-[(2S)-1-hydroxy-1-oxo-2-phosphono-propan-2-yl]oxy-3-phosphonooxy-cyclohexene-1-carboxylic acid (+/-0.002 mM); Staphylococcus aureus [Funke 2007]
- 0.012 mM for glyphosate (+/-0.004 mM, mutant P101G); Escherichia coli [Healy-Fried 2007]
- 0.012 mM for N-phosphonomethylglycine (isoenzyme II, vs. shikimate 3-phosphate); Zea mays [Forlani 1994]
- 0.0126 mM for 5-Deoxy-shikimate 3-phosphate; Escherichia coli [Gruys 1992]
- 0.0128 mM for glyphosate (pH 7.0, 30°C, mutant StaroA-T42M); Salmonella enterica subsp. enterica serovar Typhimurium [He 2003]
- 0.0183 mM for N-phosphonomethylglycine (vs. shikimate 3-phosphate); Nicotiana sylvestris [Rubin 1984]
- 0.019 mM for glyphosate (+/-0.003 mM, mutant P101A); Escherichia coli [Healy-Fried 2007]
- 0.023 mM for shikimate 3-phosphate; Klebsiella pneumoniae [Steinrücken 1984a]
- 0.027 mM for N-phosphonomethylglycine (vs. phosphate); Klebsiella pneumoniae [Steinrücken 1984b]

References:
[Lewendon 1987] Lewendon, A.; Coggins, J.R. 3-Phosphoshikimate 1-carboxyvinyltransferase from Escherichia coli (1987), Methods Enzymol., 142, 342-348.
[Duncan 1984] Duncan, K.; Lewendon, A.; Coggins, J.R. The purification of 5-enolpyruvylshikimate 3-phosphate synthase from an overproducing strain of Escherichia coli (1984), FEBS Lett., 165, 121-127.
[Gruys 1992] Gruys, K.J.; Walker, M.C.; Sikorski, J.A. Substrate synergism and the steady-state kinetic reaction mechanism for EPSP synthase from Escherichia coli (1992), Biochemistry, 31, 5534-5544.
[Huynh 1987] Huynh, Q.K. Reaction of 5-enol-pyruvoylshikimate-3-phosphate synthase with diethyl pyrocarbonate: evidence for an essential histidine residue (1987), Arch. Biochem. Biophys., 258, 233-239.
[Huynh 1992] Huynh, Q.K. Inactivation of 5-enolpyruvylshikimate 3-phosphate synthase by its substrate analogue pyruvate in the presence of sodium cyanoborohydride (1992), Biochem. Biophys. Res. Commun., 185, 317-322.
[Huynh 1991] Huynh, Q.K. 5-Enolpyruvylshikimate-3-phosphate synthase from Escherichia coli--the substrate analogue bromopyruvate inactivates the enzyme by modifying Cys-408 and Lys-411 (1991), Arch. Biochem. Biophys., 284, 407-412.
[Sost 1984] Sost, D.; Chulz, A.; Amrhein, N. Characterizaation of a glyphosphate-insensitive 5-enolpyruvylshikimic acid-3-phosphate synthase (1984), FEBS Lett., 173, 238-242.
[Steinrücken 1984a] Steinrücken, H.C.; Amrhein, N. 5-Enolpyruvylshikimate-3-phosphate synthase of Klebsiella pneumoniae. 1. Purification and properties (1984), Eur. J. Biochem., 143, 341-349.
[Steinrücken 1984b] Steinrücken, H.C.; Amrhein, N. 5-Enolpyruvylshikimate-3-phosphate synthase of Klebsiella pneumoniae 2. Inhibition by glyphosate [N-(phosphonomethyl)glycine] (1984), Eur. J. Biochem., 143, 351-357.
[Powell 1992] Powell, H.A.; Kerby, N.W.; Rowell, P.; Mousdale, D.M.; Coggins, J.R. Purification and properties of a glyphosphat-tolerant 5-enolpyruvylshikimate 3-phosphate synthase from the cyanobacterium Anabaena variabilis (1992), Planta, 188, 484-490.
[Mousdale 1984] Mousdale, D.M.; Coggins, J.R. Purification and properties of 5-enolpyruvylshikimate 3-phosphate synthase from sedlings of Pisum sativum L. (1984), Planta, 160, 78-83.
[Mousdale 1987] Mousdale, D.M.; Coggins, J.R. 3-phosphoshikimate 1-carboxyvinyltransferase from Pisum sativum (1987), Methods Enzymol., 142, 348-354.
[Alberg 1989] Alberg, D.G.; Bartlett, P.A. Potent inhibition of 5-enolpyruvylshikimate-3-phosphate synthase by a reaction intermediate analogue (1989), J. Am. Chem. Soc., 111, 2337-2338.
[Ream 1988] Ream, J.E.; Steinrücken, H.C.; Porter, C.A.; Sikorski, J.A. Purificatioin and properties of 5-enolpyruvylshikimate-3-phosphate synthase from dark-grown seedlings of Sorghum bicolor (1988), Plant Physiol., 87, 232-238.
[Rubin 1984] Rubin, J.L.; Gaines, C.G.; Jensen, R.A. Glyphosphate inhibition of 5-enolpyruvylshikimate 3-phosphate synthase from suspension-cultured cells of Nicotiana silvestris (1984), Plant Physiol., 75, 839-845.
[Forlani 1994] Forlani, G.; Parisi, B.; Nielsen, E. 5-enol-Pyruvyl-shikimate-3-phosphate synthase from Zea Mays cultured cells. Purification and properties (1994), Plant Physiol., 105, 1107-1114.
[Majumder 1995] Majumder, K.; Selvapandiyan, A.; Fattah, F.A.; Arora, N.; Ahmad, S.; Bhatnagar, R.K. 5-Enolpyruvylshikimate-3-phosphate synthase of Bacillus subtilis is an allosteric enzyme. Analysis of Arg24 -> Asp, Pro105 -> Ser and His385 -> Lys mutations suggests a hidden phosphoenolpyruvate-binding site (1995), Eur. J. Biochem., 229, 99-106.
[Shuttleworth 1996] Shuttleworth, W.A.; Evans, J.N.S. The H385N mutant of 5-enolpyruvylshikimate-3-phosphate synthase: kinetics, fluorescence, and nuclear magnetic resonance studies (1996), Arch. Biochem. Biophys., 334, 37-42.
[Du 2000] Du, W.; Wallis, N.G.; Mazzulla, M.J.; Chalker, A.F.; Zhang, L.; Liu, W.S.; Kallender, H.; Payne, D.J. Characterization of Streptococcus pneumoniae 5-enolpyruvylshikimate 3-phosphate synthase and its activation by univalent cations (2000), Eur. J. Biochem., 267, 222-227.
[He 2001] He, M.; Yang, Z.Y.; Nie, Y.F.; Wang, J.; Xu, P. A new type of class I bacterial 5-enopyruvylshikimate-3-phosphate synthase mutants with enhanced tolerance to glyphosate (2001), Biochim. Biophys. Acta, 1568, 1-6.
[Schonbrunn 2001] Schonbrunn, E.; Eschenburg, S.; Shuttleworth, W.A.; Schloss, J.V.; Amrhein, N.; Evans, J.N.S.; Kabsch, W. Interaction of the herbicide glyphosate with its target enzyme 5-enolpyruvylshikimate 3-phosphate synthase in atomic detail (2001), Proc. Natl. Acad. Sci. USA, 98, 1376-1380.
[Eschenburg 2002] Eschenburg, S.; Healy, M.L.; Priestman, M.A.; Lushington, G.H.; Schonbrunn, E. How the mutation glycine96 to alanine confers glyphosate insensitivity to 5-enolpyruvyl shikimate-3-phosphate synthase from Escherichia coli (2002), Planta, 216, 129-135.
[Baerson 2002] Baerson, S.R.; Rodriguez, D.J.; Tran, M.; Feng, Y.; Biest, N.A.; Dill, G.M. Glyphosate-resistant goosegrass. Identification of a mutation in the target enzyme 5-enolpyruvylshikimate-3-phosphate synthase (2002), Plant Physiol., 129, 1265-1275.
[Priestman 2005a] Priestman, M.A.; Healy, M.L.; Becker, A.; Alberg, D.G.; Bartlett, P.A.; Lushington, G.H.; Schonbrunn, E. Interaction of phosphonate analogues of the tetrahedral reaction intermediate with 5-enolpyruvylshikimate-3-phosphate synthase in atomic detail (2005), Biochemistry, 44, 3241-3248.
[He 2003] He, M.; Nie, Y.F.; Xu, P. A T42M substitution in bacterial 5-enolpyruvylshikimate-3-phosphate synthase (EPSPS) generates enzymes with increased resistance to glyphosate (2003), Biosci. Biotechnol. Biochem., 67, 1405-1409.
[Priestman 2005b] Priestman, M.A.; Funke, T.; Singh, I.M.; Crupper, S.S.; Schonbrunn, E. 5-Enolpyruvylshikimate-3-phosphate synthase from Staphylococcus aureus is insensitive to glyphosate (2005), FEBS Lett., 579, 728-732.
[Priestman 2005c] Priestman, M.A.; Healy, M.L.; Funke, T.; Becker, A.; Schoenbrunn, E. Molecular basis for the glyphosate-insensitivity of the reaction of 5-enolpyruvylshikimate 3-phosphate synthase with shikimate (2005), FEBS Lett., 579, 5773-5780.
[Zhou 2006] Zhou, M.; Xu, H.; Wei, X.; Ye, Z.; Wei, L.; Gong, W.; Wang, Y.; Zhu, Z. Identification of a glyphosate-resistant mutant of rice 5-enolpyruvylshikimate 3-phosphate synthase using a directed evolution strategy (2006), Plant Physiol., 140, 184-195.
[Vaithanomsat 2007a] Vaithanomsat, P.; Brown, K.A. Isolation and mutation of recombinant EPSP synthase from pathogenic bacteria Pseudomonas aeruginosa (2007), Proc. Biochem., 42, 592-598.
[Dun 2007] Dun, B.Q.; Wang, X.J.; Lu, W.; Zhao, Z.L.; Hou, S.N.; Zhang, B.M.; Li, G.Y.; Evans, T.C.; Xu, M.Q.; Lin, M. Reconstitution of glyphosate resistance from a split 5-enolpyruvyl shikimate 3-phosphate synthase gene in Escherichia coli and transgenic tobacco (2007), Appl. Environ. Microbiol., 73, 7997-8000.
[Funke 2007] Funke, T.; Healy-Fried, M.L.; Han, H.; Alberg, D.G.; Bartlett, P.A.; Schoenbrunn, E. Differential inhibition of class I and class II 5-enolpyruvylshikimate 3-phosphate synthases by tetrahedral reaction intermediate analogues (2007), Biochemistry, 46, 13344-13351.
[Marques 2008] Marques, M.R.; Vaso, A.; Neto, J.R.; Fossey, M.A.; Oliveira, J.S.; Basso, L.A.; dos Santos, D.S.; de Azevedo Junior, W.F.; Palma, M.S. Dynamics of glyphosate-induced conformational changes of Mycobacterium tuberculosis 5-enolpyruvylshikimate-3-phosphate synthase (EC 2.5.1.19) determined by hydrogen-deuterium exchange and electrospray mass spectrometry (2008), Biochemistry, 47, 7509-7522.
[Haghani 2008] Haghani, K.; Salmanian, A.H.; Ranjbar, B.; Zakikhan-Alang, K.; Khajeh, K. Comparative studies of wild type Escherichia coli 5-enolpyruvylshikimate 3-phosphate synthase with three glyphosate-insensitive mutated forms: activity, stability and structural characterization (2008), Biochim. Biophys. Acta, 1784, 1167-1175.
[Liang 2008] Liang, A.; Sha, J.; Lu, W.; Chen, M.; Li, L.; Jin, D.; Yan, Y.; Wang, J.; Ping, S.; Zhang, W.; Wang, Y.; Lin, M. A single residue mutation of 5-enoylpyruvylshikimate 3-phosphate synthase in Pseudomonas stutzeri enhances resistance to the herbicide glyphosate (2008), Biotechnol. Lett., 30, 1397-1401.
[Marques 2007] Marques, M.R.; Pereira, J.H.; Oliveira, J.S.; Basso, L.A.; de Azevedo, W.F.; Santos, D.S.; Palma, M.S. The inhibition of 5-enolpyruvylshikimate 3-phosphate synthase as a model for development of novel antimicrobials (2007), Curr. Drug Targets, 8, 445-457.
[Healy-Fried 2007] Healy-Fried, M.L.; Funke, T.; Priestman, M.A.; Han, H.; Schoenbrunn, E. Structural basis of glyphosate tolerance resulting from mutations of Pro101 in Escherichia coli 5-enolpyruvylshikimate 3-phosphate synthase (2007), J. Biol. Chem., 282, 32949-32955.
[Vande Berg 2008] Vande Berg, B.J.; Hammer, P.E.; Chun, B.L.; Schouten, L.C.; Carr, B.; Guo, R.; Peters, C.; Hinson, T.K.; Beilinson, V.; Shekita, A.; Deter, R.; Chen, Z.; Samoylov, V.; Bryant, C.T.; Stauffer, M.E.; Eberle, T.; Moellenbeck, D.J.; Carozzi, N.B.; Koziel, M.G.; Duck, N.B. Characterization and plant expression of a glyphosate-tolerant enolpyruvylshikimate phosphate synthase (2008), Pest Manag. Sci., 64, 340-345.
[Vaithanomsat 2007b] Vaithanomsat, P.; Brown, K.A. Isolation and mutation of recombinant EPSP synthase from pathogenic bacteria Pseudomonas aeruginosa (2007), Process Biochem., 42, 592-598.
[Berti 2009] Berti, P.J.; Chindemi, P. Catalytic residues and an electrostatic sandwich that promote enolpyruvyl shikimate 3-phosphate synthase (AroA) catalysis (2009), Biochemistry, 48, 3699-3707.
[Funke 2009] Funke, T.; Yang, Y.; Han, H.; Healy-Fried, M.; Olesen, S.; Becker, A.; Schoenbrunn, E. Structural basis of glyphosate resistance resulting from the double mutation Thr97 Ile and Pro101 Ser in 5-enolpyruvylshikimate-3-phosphate synthase from Escherichia coli (2009), J. Biol. Chem., 284, 9854-9860.
[Tian 2011] Tian, Y.S.; Xu, J.; Xiong, A.S.; Zhao, W.; Fu, X.Y.; Peng, R.H.; Yao, Q.H. Improvement of glyphosate resistance through concurrent mutations in three amino acids of the Ochrobactrum 5-enopyruvylshikimate-3-phosphate synthase (2011), Appl. Environ. Microbiol., 77, 8409-8414.
[Tian 2012a] Tian, Y.S.; Xu, J.; Xiong, A.S.; Zhao, W.; Gao, F.; Fu, X.Y.; Peng, R.H.; Yao, Q.H. Functional characterization of Class II 5-enopyruvylshikimate-3-phosphate synthase from Halothermothrix orenii H168 in Escherichia coli and transgenic Arabidopsis (2012), Appl. Microbiol. Biotechnol., 93, 241-250.
[Zhou 2012] Zhou, C.; Tian, Y.; Xu, Z.; Zhao, W.; Chen, C.; Bao, W.; Bian, L.; Cai, R.; Wu, A. Identification of a new gene encoding 5-enolpyruvylshikimate-3-phosphate synthase using genomic library construction strategy (2012), Mol. Biol. Rep., 39, 10939-47.
[Peng 2012] Peng, R.H.; Tian, Y.S.; Xiong, A.S.; Zhao, W.; Fu, X.Y.; Han, H.J.; Chen, C.; Jin, X.F.; Yao, Q.H. A novel 5-enolpyruvylshikimate-3-phosphate synthase from Rahnella aquatilis with significantly reduced glyphosate sensitivity (2012), PLoS ONE, 7, e39579.
[Tian 2012b] Tian, Y.; Xu, J.; Han, J.; Zhao, W.; Fu, X.; Peng, R.; Yao, Q. Complementary screening, identification and application of a novel class II 5-enopyruvylshikimate-3-phosphate synthase from Bacillus cereus (2012), World J. Microbiol. Biotechnol., 29, 549-557.
[Zhang 2014] Zhang, Y.; Yi, L.; Lin, Y.; Zhang, L.; Shao, Z.; Liu, Z. Characterization and site-directed mutagenesis of a novel class II 5-enopyruvylshikimate-3-phosphate (EPSP) synthase from the deep-sea bacterium Alcanivorax sp. L27 (2014), Enzyme Microb. Technol., 63, 64-70.
[Xing 2014] Xing, X.J.; Tian, Y.S.; Peng, R.H.; Xu, J.; Zhao, W.; Yao, Q.H.; Sun, S. Functional characterization of 5-enopyruvylshikimate-3-phosphate synthase from Alkaliphilus metalliredigens in transgenic Arabidopsis (2014), J. Microbiol. Biotechnol., 24, 1421-1426.
[Yi 2015] Yi, S.; Wu, G.; Lin, Y.; Hu, N.; Liu, Z. Characterization of a new type of glyphosate-tolerant 5-enolpyruvyl shikimate-3-phosphate synthase from Isoptericola variabilis (2015), J. Mol. Catal. B, 111, 1-8.
[Forlani 2015] Forlani, G.; Bertazzini, M.; Barillaro, D.; Rippka, R. Divergent properties and phylogeny of cyanobacterial 5-enol-pyruvyl-shikimate-3-phosphate synthases: evidence for horizontal gene transfer in the Nostocales (2015), New Phytol., 205, 160-171.
[Tian 2013] Tian, Y.S.; Xu, J.; Peng, R.H.; Xiong, A.S.; Xu, H.; Zhao, W.; Fu, X.Y.; Han, H.J.; Yao, Q.H. Mutation by DNA shuffling of 5-enolpyruvylshikimate-3-phosphate synthase from Malus domestica for improved glyphosate resistance (2013), Plant Biotechnol. J., 11, 829-838.
[Yi 2016] Yi, S.Y.; Cui, Y.; Zhao, Y.; Liu, Z.D.; Lin, Y.J.; Zhou, F. A novel naturally occurring class I 5-enolpyruvylshikimate-3-phosphate synthase from Janibacter sp. confers high glyphosate tolerance to rice (2016), Sci. Rep., 6, 19104.
[Wang 2014] Wang, L.; Peng, R.; Tian, Y.; Han, J.; Zhao, W.; Wang, B.; Liu, M.; Yao, Q. Characterization of a class II 5-enopyruvylshikimate-3-phosphate synthase with high tolerance to glyphosate from Sinorhizobium fredii (2014), World J. Microbiol. Biotechnol., 30, 2967-2973.
[Liu 2018a] Liu, F.; Cao, Y. Expression of the 5-enoylpyruvylshikimate-3-phosphate synthase domain from the Acremonium sp. aroM complex enhances resistance to glyphosate (2018), Biotechnol. Lett., 40, 855-864 .
[Yu 2019] Yu, J.; Zhang, Y.; Ning, S.; Ye, Q.; Tan, H.; Chen, R.; Bu, Q.; Zhang, R.; Gong, P.; Ma, X.; Zhang, L.; Wei, D. Molecular cloning and metabolomic characterization of the 5-enolpyruvylshikimate-3-phosphate synthase gene from Baphicacanthus cusia (2019), BMC Plant Biol., 19, 485 .
[Wang 2019] Wang, L.; Peng, R.; Tian, Y.; Gao, J.; Wang, B.; Yao, Q. A thermostable 5-enolpyruvylshikimate-3-phosphate synthase from Thermotoga maritima enhances glyphosate tolerance in Escherichia coli and transgenic Arabidopsis (2019), Extremophiles, 23, 659-667 .
[Matthews 2017] Matthews, B.A.; Launis, K.L.; Bauman, P.A.; Juba, N.C. Double-mutated 5-enol pyruvylshikimate-3-phosphate synthase protein expressed in MZHG0JG corn (Zea mays L.) has no impact on toxicological safety and nutritional composition (2017), J. Agric. Food Chem., 65, 8459-8465 .
[Nasr Ramzi 2020] Nasr Ramzi, S.; Sohani, M.; Shirzadian-Khorramabad, R.; Asghari, J.; Amininasab, M. Enhancement of glyphosate tolerance in rice (Oryza sativa L.) through mutation induction in EPSPS (5-enolpyruvylshikimate-3-phosphate synthase) (2020), Plant Gene, 22, 100225 .
[Yi 2018] Yi, D.; Ma, L.; Lin, M.; Li, C. Development of glyphosate-resistant alfalfa (Medicago sativa L.) upon transformation with the GR79Ms gene encoding 5-enolpyruvylshikimate-3-phosphate synthase (2018), Planta, 248, 211-219 .
[Yang 2017b] Yang, X.; Li, L.; Jiang, X.; Wang, W.; Cai, X.; Su, J.; Wang, F.; Lu, B.R. Genetically engineered rice endogenous 5-enolpyruvoylshikimate-3-phosphate synthase (epsps) transgene alters phenology and fitness of crop-wild hybrid offspring (2017), Sci. Rep., 7, 6834 .